Protein-protein interaction network of predicted target genes of hsa-miR-203
Identification and verification of differentially expressed microRNAs and their target genes for the diagnosis of esophageal cancer. Xiaoyue Cai, et al. Oncol Lett. 2018 Sep;16(3):3642-3650. PMC6096065, F7

Protein-protein interaction network of predicted target genes of hsa-miR-203. The network indicates that the pathways with those genes, including the cell adhesion pathway associated with tumor invasion, were enriched in the interaction network of target genes of hsa-miR-203. hsa, human; miR, microRNA.

Possible Homo sapiens genes, matched automatically to the figure's text: ADA, GAN, PRD, SPARC, CP, CUTA
